yeast-GEM: Transport [c, e] (part 1 of 2)
Organism: Saccharomyces cerevisiae S288C
267 reactions and 119 genes.

1. ATPase, plasma membrane (r_0227), EC 3.6.1.5, 3.6.3.6
   ATP [cytoplasm] + H2O [cytoplasm] -> ADP [cytoplasm] + H+ [extracellular] + phosphate [cytoplasm]
   Genes: (PMP1 and PMP2 and PMA1) or (PMP1 and PMP2 and PMA2) or YND1
   Evidence: PMID 10409709

2. (R)-mevalonate transport (r_1096)
   (R)-mevalonate [extracellular] <-> (R)-mevalonate [cytoplasm]
   Genes: AQR1 or JEN1
   Evidence: PMID 15215118

3. (R,R)-butanediol transport (r_1097)
   (R,R)-2,3-butanediol [cytoplasm] <-> (R,R)-2,3-butanediol [extracellular]
   Evidence: PMID 10938079

4. 2-methylbutyl transport (r_1098)
   2-methylbutyl acetate [cytoplasm] -> 2-methylbutyl acetate [extracellular]
   Evidence: PMID 10653746

5. 4-aminobutyrate transport (r_1101)
   gamma-aminobutyrate [extracellular] + H+ [extracellular] -> gamma-aminobutyrate [cytoplasm] + H+ [cytoplasm]
   Genes: UGA4 or PUT4

6. 5-aminolevulinate transport (r_1102)
   5-aminolevulinate [extracellular] + H+ [extracellular] -> 5-aminolevulinate [cytoplasm] + H+ [cytoplasm]
   Genes: UGA4

7. 5-formyltetrahydrofolic acid transport (r_1103)
   5-formyltetrahydrofolic acid [extracellular] <-> 5-formyltetrahydrofolic acid [cytoplasm]
   Evidence: PMID 8573145

8. 8-Amino-7-oxononanoate transport (r_1104)
   8-amino-7-oxononanoate [extracellular] + H+ [extracellular] -> 8-amino-7-oxononanoate [cytoplasm] + H+ [cytoplasm]
   Genes: BIO5
   Evidence: PMID 10333520

9. acetate transport (r_1106)
   acetate [cytoplasm] <-> acetate [extracellular]
   Genes: ADY2
   Evidence: PMID 14968426

10. acetic ester transport (r_1107)
   ethyl acetate [cytoplasm] -> ethyl acetate [extracellular]
   Evidence: PMID 10653746

11. adenine transport (r_1108)
   adenine [extracellular] + H+ [extracellular] -> adenine [cytoplasm] + H+ [cytoplasm]
   Genes: FCY2 or FCY21 or FCY22

12. adenosine transport (r_1109)
   adenosine [extracellular] + H+ [extracellular] -> adenosine [cytoplasm] + H+ [cytoplasm]
   Genes: FUN26
   Evidence: PMID 10827169

13. allantoate uniport (r_1113)
   allantoate [extracellular] -> allantoate [cytoplasm]
   Genes: DAL5

14. allantoin uniport (r_1114)
   allantoin [extracellular] -> allantoin [cytoplasm]
   Genes: DAL4

15. ammonia transport (r_1115)
   ammonium [extracellular] <-> ammonium [cytoplasm]
   Genes: ATO3 or MEP1 or MEP2 or MEP3
   Evidence: PMID 12966084

16. biotin uptake (r_1119)
   biotin [extracellular] + H+ [extracellular] -> biotin [cytoplasm] + H+ [cytoplasm]
   Genes: VHT1

17. cytidine transport (r_1132)
   cytidine [extracellular] + H+ [extracellular] -> cytidine [cytoplasm] + H+ [cytoplasm]
   Genes: FUN26
   Evidence: PMID 10827170

18. cytosine transport (r_1133)
   cytosine [extracellular] + H+ [extracellular] -> cytosine [cytoplasm] + H+ [cytoplasm]
   Genes: FCY2 or FCY21 or FCY22 or TPN1

19. D-fructose transport (r_1134)
   D-fructose [extracellular] -> D-fructose [cytoplasm]
   Genes: HXT15 or HXT7 or HXT6 or HXT3 or HXT13 or HXT10 or HXT4 or HXT1 or HXT5 or HXT8 or HXT9 or HXT16 or HXT2 or HXT17 or HXT11
   Note: equation curated (Issue #332)

20. D-galactose transport (r_1135)
   D-galactose [extracellular] + H+ [extracellular] -> D-galactose [cytoplasm] + H+ [cytoplasm]
   Genes: HXT10 or HXT9 or GAL2 or HXT14 or HXT11

21. D-lactate transport (r_1136)
   (R)-lactate [extracellular] + H+ [extracellular] -> (R)-lactate [cytoplasm] + H+ [cytoplasm]
   Genes: JEN1

22. D-mannose transport (r_1139)
   D-mannose [extracellular] + H+ [extracellular] -> D-mannose [cytoplasm] + H+ [cytoplasm]
   Genes: HXT15 or HXT7 or HXT1 or HXT6 or HXT3 or HXT13 or HXT10 or HXT5 or HXT8 or HXT9 or HXT16 or HXT17 or HXT11

23. episterol transport (r_1146)
   episterol [extracellular] <-> episterol [cytoplasm]
   Genes: PDR11 or AUS1
   Evidence: PMID 12077145

24. ergosterol transport (r_1147)
   ergosterol [extracellular] <-> ergosterol [cytoplasm]
   Genes: PDR11 or AUS1
   Evidence: PMID 12077145

25. ethanolamine transport (r_1149)
   ethanolamine [extracellular] <-> ethanolamine [cytoplasm]
   Genes: HNM1
   Evidence: PMID 15201274

26. fecosterol transport (r_1161)
   fecosterol [extracellular] <-> fecosterol [cytoplasm]
   Genes: PDR11 or AUS1
   Evidence: PMID 12077145

27. folic acid transport (r_1164)
   folate [extracellular] <-> folate [cytoplasm]
   Evidence: PMID 15215118

28. glucose transport (r_1166)
   D-glucose [extracellular] -> D-glucose [cytoplasm]
   Genes: HXT15 or MPH2 or HXT7 or HXT6 or HXT3 or STL1 or HXT13 or HXT10 or HXT4 or HXT1 or HXT5 or HXT8 or HXT9 or HXT16 or MPH3 or GAL2 or HXT2 or HXT17 or HXT11 or CIN10
   Evidence: PMID 10618490

29. glutathione transport (r_1167)
   glutathione [extracellular] -> glutathione [cytoplasm]
   Genes: OPT1
   Evidence: PMID 10788431

30. glycero-3-phospho-1-inositol transport (r_1169)
   1-(sn-glycero-3-phospho)-1D-myo-inositol [extracellular] <-> 1-(sn-glycero-3-phospho)-1D-myo-inositol [cytoplasm]
   Genes: GIT1
   Evidence: PMID 15145930

31. glycero-3-phosphocholine transport (r_1170)
   sn-glycero-3-phosphocholine [extracellular] <-> sn-glycero-3-phosphocholine [cytoplasm]
   Genes: GIT1
   Evidence: PMID 15145930

32. glycine transport (r_1173)
   H+ [extracellular] + L-glycine [extracellular] <-> H+ [cytoplasm] + L-glycine [cytoplasm]
   Genes: AGP1 or GAP1 or TAT2 or PUT4 or DIP5
   Evidence: PMID 9573211

33. guanine transport (r_1176)
   guanine [extracellular] + H+ [extracellular] -> guanine [cytoplasm] + H+ [cytoplasm]
   Genes: FCY2 or FCY21 or FCY22

34. inositol transport (r_1177)
   H+ [extracellular] + myo-inositol [extracellular] -> H+ [cytoplasm] + myo-inositol [cytoplasm]
   Genes: ITR1 or ITR2

35. iron (II) transport (r_1178)
   iron(2+) [extracellular] -> iron(2+) [cytoplasm]
   Genes: FET4 or FET3
   Evidence: PMID 9115232

36. isoamyl acetate transport (r_1180)
   isoamyl acetate [cytoplasm] -> isoamyl acetate [extracellular]
   Evidence: PMID 10653746

37. isobutyl acetate transport (r_1181)
   isobutyl acetate [cytoplasm] -> isobutyl acetate [extracellular]
   Evidence: PMID 10653746

38. L-alanine transport (r_1183)
   H+ [extracellular] + L-alanine [extracellular] -> H+ [cytoplasm] + L-alanine [cytoplasm]
   Genes: AGP1 or GAP1 or PUT4 or DIP5
   Evidence: PMID 7495881, 9489675

39. L-arganine transport (r_1184)
   H+ [extracellular] + L-arginine [extracellular] -> H+ [cytoplasm] + L-arginine [cytoplasm]
   Genes: CAN1 or GAP1 or ALP1

40. L-asparagine transport (r_1186)
   H+ [extracellular] + L-asparagine [extracellular] -> H+ [cytoplasm] + L-asparagine [cytoplasm]
   Genes: AGP1 or GNP1 or GAP1 or DIP5
   Evidence: PMID 8660458

41. L-aspartate transport (r_1190)
   H+ [extracellular] + L-aspartate [extracellular] -> H+ [cytoplasm] + L-aspartate [cytoplasm]
   Genes: AGP3 or GAP1 or DIP5

42. L-carnitine transport (r_1191)
   (R)-carnitine [extracellular] <-> (R)-carnitine [cytoplasm]
   Genes: AGP2

43. L-cystine transport (r_1192)
   H+ [extracellular] + L-cysteine [extracellular] -> H+ [cytoplasm] + L-cysteine [cytoplasm]
   Genes: BAP2 or TAT1 or AGP1 or BAP3 or GNP1 or GAP1 or TAT2
   Evidence: PMID 9573211

44. L-glutamate transport (r_1196)
   H+ [extracellular] + L-glutamate [extracellular] -> H+ [cytoplasm] + L-glutamate [cytoplasm]
   Genes: AGP1 or AGP3 or GAP1 or DIP5

45. L-glutamine transport (r_1199)
   H+ [extracellular] + L-glutamine [extracellular] -> H+ [cytoplasm] + L-glutamine [cytoplasm]
   Genes: AGP1 or GNP1 or GAP1 or DIP5

46. L-histidine transport (r_1201)
   H+ [extracellular] + L-histidine [extracellular] -> H+ [cytoplasm] + L-histidine [cytoplasm]
   Genes: TAT1 or HIP1 or GAP1

47. L-isoleucine transport (r_1205)
   H+ [extracellular] + L-isoleucine [extracellular] -> H+ [cytoplasm] + L-isoleucine [cytoplasm]
   Genes: BAP2 or TAT1 or AGP1 or BAP3 or GAP1

48. L-lactate transport (r_1207)
   (S)-lactate [extracellular] + H+ [extracellular] -> (S)-lactate [cytoplasm] + H+ [cytoplasm]
   Genes: JEN1
   Evidence: PMID 10198029

49. L-leucine transport (r_1211)
   H+ [extracellular] + L-leucine [extracellular] -> H+ [cytoplasm] + L-leucine [cytoplasm]
   Genes: BAP2 or TAT1 or AGP1 or BAP3 or GNP1 or GAP1

50. L-lysine transport (r_1213)
   H+ [extracellular] + L-lysine [extracellular] -> H+ [cytoplasm] + L-lysine [cytoplasm]
   Genes: GAP1 or LYP1

51. L-methionine transport (r_1214)
   H+ [extracellular] + L-methionine [extracellular] -> H+ [cytoplasm] + L-methionine [cytoplasm]
   Genes: BAP2 or AGP1 or BAP3 or GNP1 or MUP1 or MUP3 or GAP1

52. L-phenylalanine transport (r_1215)
   H+ [extracellular] + L-phenylalanine [extracellular] -> H+ [cytoplasm] + L-phenylalanine [cytoplasm]
   Genes: BAP2 or AGP1 or BAP3 or GAP1 or TAT2

53. L-proline transport (r_1216)
   H+ [extracellular] + L-proline [extracellular] -> H+ [cytoplasm] + L-proline [cytoplasm]
   Genes: GAP1 or PUT4

54. L-serine transport (r_1217)
   H+ [extracellular] + L-serine [extracellular] -> H+ [cytoplasm] + L-serine [cytoplasm]
   Genes: AGP1 or GNP1 or AGP3 or GAP1 or DIP5 or TMS1

55. L-threonine transport (r_1218)
   H+ [extracellular] + L-threonine [extracellular] -> H+ [cytoplasm] + L-threonine [cytoplasm]
   Genes: AGP1 or GNP1 or GAP1
   Evidence: PMID 9489675

56. L-tryptophan transport (r_1219)
   H+ [extracellular] + L-tryptophan [extracellular] -> H+ [cytoplasm] + L-tryptophan [cytoplasm]
   Genes: BAP2 or TAT1 or BAP3 or GAP1 or TAT2
   Evidence: PMID 9573211

57. L-tyrosine transport (r_1223)
   H+ [extracellular] + L-tyrosine [extracellular] -> H+ [cytoplasm] + L-tyrosine [cytoplasm]
   Genes: BAP2 or TAT1 or AGP1 or BAP3 or GAP1 or TAT2

58. L-valine transport (r_1224)
   H+ [extracellular] + L-valine [extracellular] -> H+ [cytoplasm] + L-valine [cytoplasm]
   Genes: BAP2 or TAT1 or AGP1 or BAP3 or GAP1

59. lanosterol transport (r_1225)
   lanosterol [extracellular] <-> lanosterol [cytoplasm]
   Genes: PDR11 or AUS1
   Evidence: PMID 12077145

60. maltose transport (r_1227)
   H+ [extracellular] + maltose [extracellular] -> H+ [cytoplasm] + maltose [cytoplasm]
   Genes: MAL31 or MPH2 or MAL11 or MPH3
   Evidence: PMID 7483839

61. N,N'-diformyldityrosine transport (r_1228)
   N,N'-diformyldityrosine [cytoplasm] -> N,N'-diformyldityrosine [extracellular]
   Genes: DTR1
   Evidence: PMID 12455697

62. nicotinate transport (r_1235)
   nicotinate [extracellular] <-> nicotinate [cytoplasm]
   Genes: TNA1
   Evidence: PMID 10869563

63. orntithine transport (r_1238)
   H+ [extracellular] + ornithine [extracellular] -> H+ [cytoplasm] + ornithine [cytoplasm]
   Genes: GAP1

64. pantothenate transport (r_1241)
   (R)-pantothenate [extracellular] + H+ [extracellular] -> (R)-pantothenate [cytoplasm] + H+ [cytoplasm]
   Genes: FEN2

65. phenethyl acetate transport (r_1243)
   phenethyl acetate [cytoplasm] -> phenethyl acetate [extracellular]
   Evidence: PMID 10653746

66. phosphate transport (r_1244)
   H+ [extracellular] + phosphate [extracellular] -> H+ [cytoplasm] + phosphate [cytoplasm]
   Genes: PHO89 or PHO87 or PHO90 or PHO84 or PHO91

67. potassium transport (r_1249)
   H+ [extracellular] + potassium [extracellular] -> H+ [cytoplasm] + potassium [cytoplasm]
   Genes: NHX1 or TRK1
   Evidence: PMID 3043197

68. putrescine excretion (r_1250)
   putrescine [cytoplasm] -> putrescine [extracellular]
   Genes: TPO5
   Evidence: PMID 15668236 Closed in the default model.

69. putrescine transport (r_1251)
   H+ [extracellular] + putrescine [cytoplasm] -> H+ [cytoplasm] + putrescine [extracellular]
   Genes: TPO1 or TPO4
   Evidence: PMID 9920864

70. pyridoxine symport (r_1253)
   H+ [extracellular] + pyridoxine [extracellular] -> H+ [cytoplasm] + pyridoxine [cytoplasm]
   Genes: TPN1
   Evidence: PMID 12649274

71. pyruvate transport (r_1254)
   H+ [extracellular] + pyruvate [extracellular] -> H+ [cytoplasm] + pyruvate [cytoplasm]
   Genes: JEN1

72. S-adenosyl-L-methionine transport (r_1255)
   H+ [extracellular] + S-adenosyl-L-methionine [extracellular] -> H+ [cytoplasm] + S-adenosyl-L-methionine [cytoplasm]
   Genes: SAM3

73. S-methylmethionine permease (r_1257)
   H+ [extracellular] + S-methyl-L-methionine [extracellular] -> H+ [cytoplasm] + S-methyl-L-methionine [cytoplasm]
   Genes: MMP1

74. sodium proton antiporter (r_1258)
   H+ [extracellular] + sodium [cytoplasm] <-> H+ [cytoplasm] + sodium [extracellular]
   Genes: NHX1 or NHA1

75. spermidine excretion (r_1259)
   spermidine [cytoplasm] -> spermidine [extracellular]
   Genes: TPO5
   Evidence: PMID 15668236 Closed in the default model.

76. spermidine transport (r_1260)
   H+ [extracellular] + spermidine [cytoplasm] -> H+ [cytoplasm] + spermidine [extracellular]
   Genes: AGP2 or DUR3 or GAP1 or TPO1 or TPO4 or SAM3
   Evidence: PMID 17218313, 9920864

77. spermine transport (r_1262)
   H+ [extracellular] + spermine [cytoplasm] -> H+ [cytoplasm] + spermine [extracellular]
   Genes: TPO2 or TPO1 or TPO4 or TPO3
   Evidence: PMID 9920864

78. sulfate uniport (r_1266)
   sulphate [extracellular] -> sulphate [cytoplasm]
   Genes: SUL1 or SUL2

79. sulfite transport (r_1267)
   sulphite [cytoplasm] -> sulphite [extracellular]
   Genes: SSU1
   Evidence: PMID 10870099

80. taurine transport (r_1268)
   taurine [cytoplasm] <-> taurine [extracellular]
   Evidence: PMID 8293962

81. thiamine transport (r_1270)
   H+ [extracellular] + thiamine [extracellular] -> H+ [cytoplasm] + thiamine [cytoplasm]
   Genes: THI7 or NRT1 or THI72
   Note: MetaNetX ID curated (PR #220)

82. uracil transport (r_1272)
   H+ [extracellular] + uracil [extracellular] -> H+ [cytoplasm] + uracil [cytoplasm]
   Genes: FUR4

83. urea transport (r_1273)
   2 H+ [extracellular] + urea [extracellular] -> 2 H+ [cytoplasm] + urea [cytoplasm]
   Genes: DUR3

84. uridine transport (r_1274)
   H+ [extracellular] + uridine [extracellular] -> H+ [cytoplasm] + uridine [cytoplasm]
   Genes: FUI1
   Evidence: PMID 10827169

85. water diffusion (r_1277)
   H2O [extracellular] <-> H2O [cytoplasm]
   Genes: AQY2 or AQY1
   Evidence: PMID 9765289

86. 2-isopropylmalate transport (r_1573)
   2-isopropylmalate [cytoplasm] <-> 2-isopropylmalate [extracellular]

87. 2-methyl-1-butanol transport (r_1575)
   2-methylbutanol [cytoplasm] <-> 2-methylbutanol [extracellular]

88. 2-methylbutanal transport (r_1578)
   2-methylbutanal [cytoplasm] <-> 2-methylbutanal [extracellular]

89. 2-methylpropanal transport (r_1582)
   isobutyraldehyde [cytoplasm] <-> isobutyraldehyde [extracellular]

90. 2-phenylethanol transport (r_1590)
   2-phenylethanol [extracellular] <-> 2-phenylethanol [cytoplasm]

91. 3-methyl-oxopentanoate trasport (r_1597)
   (S)-3-methyl-2-oxopentanoate [extracellular] <-> (S)-3-methyl-2-oxopentanoate [cytoplasm]

92. 3-methylbutanal transport (r_1599)
   3-methylbutanal [cytoplasm] <-> 3-methylbutanal [extracellular]
   Note: MetaNetX ID curated (PR #220)

93. 4-aminobenzoate transport (r_1605)
   4-aminobenzoate [cytoplasm] <-> 4-aminobenzoate [extracellular]

94. 7,8-diaminononanoate transport (r_1628)
   7,8-diaminononanoate [extracellular] <-> 7,8-diaminononanoate [cytoplasm]

95. acetaldehyde transport (r_1633)
   acetaldehyde [extracellular] <-> acetaldehyde [cytoplasm]

96. citrate transport (r_1686)
   citrate [extracellular] <-> citrate [cytoplasm]

97. CO2 transport (r_1697)
   CO2 [cytoplasm] <-> CO2 [extracellular]

98. D-arabinose transport (r_1707)
   D-arabinose [extracellular] <-> D-arabinose [cytoplasm]
   Genes: HXT7 or HXT4

99. D-glucosamine 6-phosphate uniport (r_1713)
   alpha-D-glucosamine 6-phosphate [extracellular] <-> alpha-D-glucosamine 6-phosphate [cytoplasm]

100. D-sorbitol transport (r_1717)
   D-glucitol [extracellular] <-> D-glucitol [cytoplasm]
   Genes: HXT15 or HXT13 or HXT16 or HXT17

101. D-xylose transport (r_1719)
   D-xylose [extracellular] <-> D-xylose [cytoplasm]
   Genes: HXT4

102. deoxyadenosine transport (r_1728)
   2'-deoxyadenosine [extracellular] -> 2'-deoxyadenosine [cytoplasm]

103. deoxycytidine transport (r_1731)
   deoxycytidine [extracellular] -> deoxycytidine [cytoplasm]

104. deoxyguanosine transport (r_1732)
   2'-deoxyguanosine [extracellular] -> 2'-deoxyguanosine [cytoplasm]

105. deoxyinosine transport (r_1733)
   2'-deoxyinosine [extracellular] -> 2'-deoxyinosine [cytoplasm]

106. deoxyuridine transport (r_1735)
   2'-deoxyuridine [extracellular] -> 2'-deoxyuridine [cytoplasm]
   Genes: FUI1

107. dTTP uniport (r_1750)
   dTTP [extracellular] <-> dTTP [cytoplasm]

108. ethanol transport (r_1762)
   ethanol [cytoplasm] <-> ethanol [extracellular]

109. myristate (n-C14:0) transport (r_1777)
   myristate [extracellular] <-> myristate [cytoplasm]

110. formate transport (r_1795)
   formate [extracellular] <-> formate [cytoplasm]
   Genes: AQR1

111. formate transport (r_1796)
   fumarate [extracellular] <-> fumarate [cytoplasm]

112. glycoaldehyde transport (r_1813)
   glycolaldehyde [extracellular] <-> glycolaldehyde [cytoplasm]

113. glyoxylate transport (r_1816)
   glyoxylate [cytoplasm] <-> glyoxylate [extracellular]
   Genes: AQR1

114. guanosine transport (r_1823)
   guanosine [extracellular] -> guanosine [cytoplasm]

115. H+ diffusion (r_1824)
   H+ [extracellular] -> H+ [cytoplasm]

116. hexadecanoate (n-C16:0) transport (r_1835)
   palmitate [extracellular] <-> palmitate [cytoplasm]
   Genes: FAT1

117. hexadecenoate (n-C16:1) transport (r_1836)
   palmitoleate [extracellular] <-> palmitoleate [cytoplasm]
   Genes: FAT1

118. hypoxanthine transport (r_1842)
   hypoxanthine [extracellular] <-> hypoxanthine [cytoplasm]

119. indole-3-acetaldehyde transport (r_1845)
   indol-3-ylacetaldehyde [cytoplasm] <-> indol-3-ylacetaldehyde [extracellular]

120. inosine transport (r_1848)
   inosine [extracellular] -> inosine [cytoplasm]

121. isoamyl alcohol transport (r_1863)
   isoamylol [cytoplasm] <-> isoamylol [extracellular]

122. isobutyl alcohol transport (r_1868)
   isobutanol [cytoplasm] <-> isobutanol [extracellular]

123. L-arabinitol transport (r_1876)
   L-arabinitol [extracellular] <-> L-arabinitol [cytoplasm]

124. L-arabinoase transport (r_1877)
   L-arabinose [extracellular] <-> L-arabinose [cytoplasm]
   Genes: HXT7 or HXT4

125. L-homoserine transport (r_1895)
   L-homoserine [extracellular] <-> L-homoserine [cytoplasm]

126. L-malate transport (r_1901)
   (S)-malate [extracellular] <-> (S)-malate [cytoplasm]

127. alpha-ketoglutarate/malate transporter (r_1652)
   (S)-malate [extracellular] + 2-oxoglutarate [cytoplasm] <-> (S)-malate [cytoplasm] + 2-oxoglutarate [extracellular]

128. 2-oxoglutarate transport (r_1588)
   2-oxoglutarate [extracellular] <-> 2-oxoglutarate [cytoplasm]

129. L-sorbitol transport (r_1908)
   L-glucitol [extracellular] <-> L-glucitol [cytoplasm]
   Genes: HXT15 or HXT13 or HXT16 or HXT17

130. L-sorbose transport (r_1910)
   L-sorbose [extracellular] <-> L-sorbose [cytoplasm]
   Genes: HXT15 or HXT7 or HXT6 or HXT3 or HXT13 or HXT10 or HXT4 or HXT5 or HXT8 or HXT9 or HXT16 or HXT17 or HXT11

131. NMN transport (r_1972)
   NMN [extracellular] -> NMN [cytoplasm]

132. O2 transport (r_1979)
   oxygen [extracellular] <-> oxygen [cytoplasm]

133. octadecanoate (n-C18:0) transport (r_1981)
   stearate [extracellular] <-> stearate [cytoplasm]
   Genes: FAT1

134. oxaloacetate transport (r_1988)
   oxaloacetate [cytoplasm] <-> oxaloacetate [extracellular]

135. oxidized glutathione uniport (r_1990)
   glutathione disulfide [extracellular] -> glutathione disulfide [cytoplasm]
   Genes: OPT1

136. PAP uniport (r_1998)
   adenosine 3',5'-bismonophosphate [extracellular] <-> adenosine 3',5'-bismonophosphate [cytoplasm]

137. phenylacetaldehyde transport (r_2002)
   phenylacetaldehyde [cytoplasm] <-> phenylacetaldehyde [extracellular]

138. riboflavin transport (r_2040)
   riboflavin [extracellular] -> riboflavin [cytoplasm]
   Genes: MCH5

139. ribose transporter (r_2041)
   D-ribose [extracellular] -> D-ribose [cytoplasm]
   Genes: HXT7 or HXT4

140. succinate transport (r_2057)
   succinate [extracellular] <-> succinate [cytoplasm]

141. thymidine transport (r_2075)
   thymidine [extracellular] <-> thymidine [cytoplasm]

142. trehalose transporter (r_2079)
   H+ [extracellular] + trehalose [extracellular] -> H+ [cytoplasm] + trehalose [cytoplasm]
   Genes: MAL11
   Evidence: PMID 10957961

143. tryptophol transport (r_2084)
   tryptophol [cytoplasm] <-> tryptophol [extracellular]

144. xanthine transport (r_2101)
   9H-xanthine [extracellular] <-> 9H-xanthine [cytoplasm]

145. xanthosine transport (r_2103)
   xanthosine [extracellular] -> xanthosine [cytoplasm]

146. xylitol transport (r_2105)
   xylitol [extracellular] <-> xylitol [cytoplasm]
   Genes: HXT15 or FPS1

147. 14-demethyllanosterol transport (r_2136)
   14-demethyllanosterol [extracellular] <-> 14-demethyllanosterol [cytoplasm]

148. ergosta-5,7,22,24(28)-tetraen-3beta-ol transport (r_2139)
   ergosta-5,7,22,24(28)-tetraen-3beta-ol [extracellular] <-> ergosta-5,7,22,24(28)-tetraen-3beta-ol [cytoplasm]

149. octanoate (n-C8:0) transport (r_2184)
   octanoate [extracellular] <-> octanoate [cytoplasm]

150. decanoate (n-C10:0) transport (r_2185)
   decanoate [extracellular] <-> decanoate [cytoplasm]

151. laurate (n-C12:0) transport (r_2186)
   laurate [extracellular] <-> laurate [cytoplasm]
   Genes: FAT1

152. butyrate (n-C4:0) transport (r_2190)
   butyrate [extracellular] <-> butyrate [cytoplasm]
   Genes: AQR1

153. hexanoate (n-C6:0) transport (r_2191)
   hexanoate [extracellular] <-> hexanoate [cytoplasm]
   Genes: AQR1

154. octadecenoate (n-C18:1) transport (r_2192)
   oleate [extracellular] <-> oleate [cytoplasm]
   Genes: FAT1

155. P-type cation-transporting ATPase (EC 3.6.3.3) (Cadmium resistance protein 2) (Cadmium-translocating P-type ATPase) (Cd(2+)-exporting ATPase) (r_4172)
   ATP [cytoplasm] + H2O [cytoplasm] + cadmium(2+) [cytoplasm] -> ADP [cytoplasm] + H+ [cytoplasm] + phosphate [cytoplasm] + cadmium(2+) [extracellular]
   Genes: PCA1
   Note: added after new annotation (PR #142)

156. Sodium transport ATPase 5 (EC 3.6.3.7) (r_4224)
   ATP [cytoplasm] + H2O [cytoplasm] + sodium [cytoplasm] -> ADP [cytoplasm] + H+ [cytoplasm] + phosphate [cytoplasm] + sodium [extracellular]
   Genes: ENA5 or ENA2 or ENA1
   Note: added after new annotation (PR #142)

157. glycerol 2-phosphate(2-) transport (r_4341)
   glycerol 2-phosphate(2-) [extracellular] <-> glycerol 2-phosphate(2-) [cytoplasm]
   Note: added after the Biolog update (PR #149); bigg:GLYC2Ptex;glycerol 2-phosphate(2-)_P Source | MetaNetX ID curated (PR #220)

158. L-Threonine phosphate transport in via proton symport (r_4343)
   H+ [extracellular] + O-phospho-L-threonine [extracellular] -> H+ [cytoplasm] + O-phospho-L-threonine [cytoplasm]
   Note: added after the Biolog update (PR #149); seed:rxn11407;O-phospho-L-threonine_P Source

159. Guanosine transport via proton symport (r_4346)
   H+ [extracellular] + guanosine 2'-monophosphate [extracellular] -> H+ [cytoplasm] + guanosine 2'-monophosphate [cytoplasm]
   Note: added after the Biolog update (PR #149); guanosine 2'-monophosphate_P Source

160. Guanosine transport via proton symport(for 3'-GMP) (r_4348)
   H+ [extracellular] + 3'-GMP [extracellular] -> H+ [cytoplasm] + 3'-GMP [cytoplasm]
   Note: added after the Biolog update (PR #149); 3'-GMP_P Source

161. 2-Phosphoglycolate transport in/out via proton symport (r_4349)
   H+ [extracellular] + 2-phosphoglycolate [extracellular] -> H+ [cytoplasm] + 2-phosphoglycolate [cytoplasm]
   Note: added after the Biolog update (PR #149); seed:rxn05473;2-phosphoglycolate_P Source

162. cysteamine S-phosphate transport via proton symport (r_4352)
   cysteamine S-phosphate [extracellular] <-> cysteamine S-phosphate [cytoplasm]
   Note: added after the Biolog update (PR #149); cysteamine S-phosphate_P Source